Class A Orphans with emerging pharmacology
Class: G protein-coupled receptor

Members:
1. GPR3: GPR3 (G protein-coupled receptor 3)
2. GPR4: GPR4 (G protein-coupled receptor 4)
3. GPR6: GPR6 (G protein-coupled receptor 6)
4. GPR12: GPR12 (G protein-coupled receptor 12)
5. GPR15: GPR15 (G protein-coupled receptor 15)
6. GPR19: GPR19 (G protein-coupled receptor 19)
7. GPR25: GPR25 (G protein-coupled receptor 25)
8. GPR31: GPR31 (G protein-coupled receptor 31)
9. GPR32: GPR32 (G protein-coupled receptor 32)
10. GPR34: GPR34 (G protein-coupled receptor 34)
11. GPR35: GPR35 (G protein-coupled receptor 35)
12. GPR37: GPR37 (G protein-coupled receptor 37)
13. GPR37L1: GPR37L1 (G protein-coupled receptor 37 like 1)
14. GPR39: GPR39 (G protein-coupled receptor 39)
15. GPR61: GPR61 (G protein-coupled receptor 61)
16. GPR63: GPR63 (G protein-coupled receptor 63)
17. GPR65: GPR65 (G protein-coupled receptor 65)
18. GPR68: GPR68 (G protein-coupled receptor 68)
19. GPR75: GPR75 (G protein-coupled receptor 75)
20. GPR83: GPR83 (G protein-coupled receptor 83)
21. GPR87: GPR87 (G protein-coupled receptor 87)
22. GPR101: GPR101 (G protein-coupled receptor 101)
23. GPR132: GPR132 (G protein-coupled receptor 132)
24. GPR139: GPR139 (G protein-coupled receptor 139)
25. GPR142: GPR142 (G protein-coupled receptor 142)
26. GPR146: GPR146 (G protein-coupled receptor 146)
27. GPR151: GPR151 (G protein-coupled receptor 151)
28. GPR160: GPR160 (G protein-coupled receptor 160)
29. GPR162: GPR162 (G protein-coupled receptor 162)
30. GPR171: GPR171 (G protein-coupled receptor 171)
31. GPR173: GPR173 (G protein-coupled receptor 173)
32. GPR174: GPR174 (G protein-coupled receptor 174)
33. GPR183: GPR183 (G protein-coupled receptor 183)
34. MAS1L: MAS1L (MAS1 proto-oncogene like, G protein-coupled receptor)
35. MRGPRD: MRGPRD (MAS related GPR family member D)
36. MRGPRE: MRGPRE (MAS related GPR family member E)
37. MRGPRX1: MRGPRX1 (MAS related GPR family member X1)
38. MRGPRX2: MRGPRX2 (MAS related GPR family member X2)
39. MRGPRX4: MRGPRX4 (MAS related GPR family member X4)
40. P2RY8: P2RY8 (P2Y receptor family member 8)
41. P2RY10: P2RY10 (P2Y receptor family member 10)